Complex: EXPH5-HDAC6-TM4SF5 complex
Species: Homo sapiens
Database: CORUM
Synonyms: TM4SF5-HDAC6-Exophilin-5 complex; HDAC6-SLAC2B-TM4SF5 complex
Functions: vesicle-mediated transport; cell migration; leading edge membrane
Cell line: SNU449 cell line
Purification: coimmunoprecipitation
Reference: PMID 33554392

Subunits (3):
- EXPH5 (exophilin 5): Exophilin-5
- HDAC6 (histone deacetylase 6): Histone deacetylase 6
- TM4SF5 (transmembrane 4 L six family member 5): Transmembrane 4 L6 family member 5
